Complex: 9-1-1 complex
Species: Homo sapiens
Database: CORUM
Description: The checkpoint 9-1-1 complex makes a trimeric ring structure reminiscent of the PCNA ring. This complex has been also isolated from K562 cells. (PMID:9872989)
Synonyms: Checkpoint 9-1-1 complex
Functions: cell cycle checkpoint signaling; nucleus; DNA repair; DNA damage response
Cell line: HeLa cells
Purification: affinity chromatography technology; electron microscopy
Reference: PMID 11907025

Subunits (3):
- RAD9A (RAD9 checkpoint clamp component A): Cell cycle checkpoint control protein RAD9A; 1 copies
- HUS1 (HUS1 checkpoint clamp component): Checkpoint protein HUS1; 1 copies
- RAD1 (RAD1 checkpoint DNA exonuclease): Cell cycle checkpoint protein RAD1; 1 copies
